LATS1 (large tumor suppressor kinase 1)
Homo sapiens, PhosphoSitePlus kinase-substrate dataset

Notation: residue and position, then seven residues on each side, with modifiable residues in lower case

Substrates (15):
- AMOT (angiomotin): S175 QGHVRSLsERLMQMS (in vivo); S175 QGHVRSLsERLMQMS (in vivo, rat kinase)
- CDC26 (cell division cycle 26): T7 _MLRRKPtRLELKLD in ANAPC_CDC26 (in vivo and in vitro)
- INCENP (inner centromere protein): S894 RYHKRtssAVWNsPP (in vitro)
- KIF23 (kinesin family member 23): S814 LRHRRsRsAGDRWVD in MKLP1_Arf_bdg (in vivo and in vitro); S716 QLHRRsNsCsSISVA (in vivo and in vitro)
- LATS1 (large tumor suppressor kinase 1): S674 EMMRVGLsQDAQDQM (in vitro); S909 HQRCLAHsLVGTPNY in Pkinase (in vitro); S1049 VDPDkLWsDDNEEEN (in vitro)
- MAP3K11 (mitogen-activated protein kinase kinase kinase 11): T477 HVRRRRGtFKRSKLR (in vivo and in vitro)
- MTF1 (metal regulatory transcription factor 1): S152 EGCPRTysTAGNLRT in zf-C2H2 (in vivo and in vitro)
- PRPS1 (phosphoribosyl pyrophosphate synthetase 1): S285 EDkMKHCsKIQVIDI in Pribosyl_synth (in vivo and in vitro)
- PRPS2 (phosphoribosyl pyrophosphate synthetase 2): T285 EDkMkHCtKIQVIDI in Pribosyl_synth (in vivo and in vitro)
- RAF1 (Raf-1 proto-oncogene, serine/threonine kinase): S259 sQRQRststPNVHMV (in vitro)
- RPTOR (regulatory associated protein of MTOR complex 1): S606 SAHEkLYsLLSDPIP in HEAT (in vivo and in vitro)
- SASH1 (SAM and SH3 domain containing 1): S407 LSHGRtCsFGGFDLT in SLY (in vivo)
- SNAI2 (snail family transcriptional repressor 2): T208 QGHIRtHtGEkPFSC (in vivo and in vitro)
- WWTR1 (WW domain containing transcription regulator 1): S89 AQHVRsHssPAsLQL (in vivo)
- YAP1 (Yes1 associated transcriptional regulator): S397 tyHSRDEstDsGLsM (in vivo and in vitro); S61 IVHVRGDsEtDLEAL (in vivo); S381 LRTMTTNssDPFLNs (in vivo); S109 KsHsRQAstDAGtAG (in vivo); S127 PQHVRAHssPAsLQL (in vivo and in vitro); S127 PQHVRAHssPASLQL (in vivo and in vitro); S109 ksHsRQAstDAGtAG (in vivo); S164 AQHLRQssFEIPDDV (in vivo); S381 TYHSRDEsTDsGLsM (in vivo)
